Text mining of the figure suggests these Homo sapiens genes: PPID, PLN, TNC
Text mining of the figure suggests these Mus musculus genes: Ppid, gs, Gs, Pln, Tnc, soc, Cav3

Caption: Pathway analysis of gene expression profile. Ten differentially expressed genes were found to be members of the calcium signaling pathway and are illustrated here according to KEGG’s prototype. Rectangular boxes represent genes. Colored boxes represent one or more significantly changed genes; red boxes represent increased expression, and blue blue boxes represent decreased expression (GluR1 -/- vs. WT). Additional outside rectangular boxes indicate that the result was also observed in GluR1 +/- mice. Circled numbers are added beside highlighted boxes to index the corresponding genes that were significantly changed in the microarray analysis. These genes are: 1) calcium channel, voltage-dependent, L type, alpha 1S subunit; 2) voltage-dependent alpha-1 E calcium channel; 3) calcium channel, voltage-dependent, T type, alpha 1G subunit; 4) calcium channel, voltage-dependent, alpha 2/delta subunit 2; 5) glutamate receptor, ionotropic, NMDA1; 6) neurotensin receptor; 7) sarco/endoplasmic reticulum calcium-ATPase, SERCA3c isoform; 8) myosin light chain kinase; 9) calcium/calmodulin-dependent protein kinase II alpha; and 10) PTK2 protein tyrosine kinase 2 beta.Figure abbreviations (in alphabetical order): ADCY: adenylate cyclase; cADPR: cyclic ADP-ribose; ANT: adenine nucleotide translocator; CALM: calmodulin; CAMK: calcium/calmodulin-dependent protein kinase; cAMP: cyclic adenosine mono-phosphate; CD38: CD38 antigen; CaN: calcineurin; CaV: calcium channel, voltage-dependent; DAG: diglyceride; FAK: focal adhesion kinase; GPCR: G-protein coupled receptor; Gq: G-protein, Gq class; Gs: guanine nucleotide binding protein, stimulating; IP3: inositol 1,4,5-trisphosphate; IP3 3K: inositol 1,4,5-trisphosphate 3-kinase; IP3R: inositol 1,4,5-triphosphate receptor; MLCK: myosin light chain kinase; NCX: Na+-calcium+ exchanger; NOS: nitric oxide synthase; PDE: phosphodiesterase; PHK: phosphorylase kinase; PKA: protein kinase A; PKC: protein kinase C; PLC: phospholipase C; PLN: phospholamban; PMCA: plasma membrane calcium ATPase; PPID: peptidylprolyl isomerase D; PTK: protein tyrosine kinase; ROC: receptor-operated channel; RYR: ryanodine receptor; SERCA: sarcoplasmic/endoplasmic reticulum calcium ATPase; SOC: store-operated channel; TnC: troponin C; VDAC: voltage-dependent anion channel (*: not included in computer analysis result, manually added).
Paper: Genome-wide gene expression profiling in GluR1 knockout mice: Key role of the calcium signaling pathway in glutamatergically-mediated hippocampal transmission. Rulun Zhou, et al. Eur J Neurosci. ;30(12):2318-2326. PMC3035979, F2
Pathway figure: Gene expression profile
